MNXR105617: Y+LAT2 Utilized transport

Reaction: Na(+) (MNXM27) [side 1] + glycine (MNXM29) [side 1] + L-methionine (MNXM738804) [side 2] = Na(+) (MNXM27) [side 2] + glycine (MNXM29) [side 2] + L-methionine (MNXM738804) [side 1]
Mass and charge balanced. Transport between compartments.
Compounds:
- Na(+) (MNXM27; chebi:29101), Na, charge 1, SMILES [Na+]
- glycine (MNXM29; chebi:57305), C2H5NO2, charge 0, SMILES [NH3+]CC(=O)[O-]
- L-methionine (MNXM738804; chebi:57844), C5H11NO2S, charge 0, SMILES CSCC[C@H]([NH3+])C(=O)[O-]

The same reaction in each source database:
- BiGG r1675 (Y+LAT2 Utilized transport): Glycine [cytosol] + Sodium [cytosol] + L-Methionine [extracellular] = L-Methionine [cytosol] + Glycine [extracellular] + Sodium [extracellular]
- VMH r1675: Sodium [extracellular] + Glycine [extracellular] + L-methionine [cytosol] => Sodium [cytosol] + Glycine [cytosol] + L-methionine [extracellular]
